A biochemical reaction

## Equation
Tobramycin + Carbamoyl phosphate + ATP + H2O <=> Nebramycin 5' + AMP + Diphosphate + Orthophosphate

## Compounds
  H2O (C00001, H2O)
  ATP (C00002, C10H16N5O13P3)
  Orthophosphate (C00009, H3PO4)
  Diphosphate (C00013, H4P2O7)
  AMP (C00020, C10H14N5O7P)
  Carbamoyl phosphate (C00169, CH4NO5P)
  Tobramycin (C00397, C18H37N5O9)
  Nebramycin 5' (C18001, C19H38N6O10)

## Substrate-product pairs
  Tobramycin / Nebramycin 5' (RC00041)

## Pathways
  Neomycin, kanamycin and gentamicin biosynthesis (map00524)
  Biosynthesis of secondary metabolites (map01110)

This reaction is tobramycin:carbamoyl-phosphate ligase (AMP,phosphate-forming).
KEGG reaction R10767

## Enzymes
  nebramycin 5' synthase (EC 6.1.2.2)

## Orthologs
  nebramycin 5' synthase (tobZ, K20579)

## Cross-references
  RHEA: 42099 42103
